Reaction: (R)-lactate = pyruvate + 2 e(-)
Not balanced or not checked.
Compounds:
- (R)-lactate (MNXM1371362; chebi:16004), C3H5O3, charge -1, SMILES C[C@@H](O)C(=O)[O-]
- pyruvate (MNXM23; chebi:15361), C3H3O3, charge -1, SMILES CC(=O)C(=O)[O-]
- e(-) (MNXM861; chebi:10545)

The same reaction in each source database:
- MetaCyc: pyruvate + 2 H+ + 2 E- => (R)-lactate
- ModelSEED: Pyruvate + 2 H+ + 2 e- = D-Lactate
- ModelSEED: D-Lactate = Pyruvate + 2 H+ + 2 e-

Names: RXN0-5261.c; RXN0-5261; rxn1435_m

Source identifiers: MetaCyc RXN0-5261, ModelSEED rxn26266, ModelSEED rxn31800
MetaNetX MNXR123237
